Organism: Shewanella baltica (strain OS155 / ATCC BAA-1091)

Sub-pathway: L-histidine from 5-phospho-alpha-D-ribose 1-diphosphate
Step 1 of 9: ATP phosphoribosyltransferase, gene hisG (Sbal_2425), UniProt A3D5A5, EC 2.4.2.17
  1-(5-phospho-beta-D-ribosyl)-ATP + diphosphate = 5-phospho-alpha-D-ribose 1-diphosphate + ATP [RHEA:18473]
  Cofactors: Mg(2+)
  Regulation: Feedback inhibited by histidine.
  Location: Cytoplasm
  Evidence for the pathway: by sequence model
Step 4 of 9: 1-(5-phosphoribosyl)-5-[(5-phosphoribosylamino)methylideneamino] imidazole-4-carboxamide isomerase, gene hisA (Sbal_2430), UniProt A3D5B0, EC 5.3.1.16
  1-(5-phospho-beta-D-ribosyl)-5-[(5-phospho-beta-D-ribosylamino)methylideneamino]imidazole-4-carboxamide = 5-[(5-phospho-1-deoxy-D-ribulos-1-ylimino)methylamino]-1-(5-phospho-beta-D-ribosyl)imidazole-4-carboxamide [RHEA:15469]
  Location: Cytoplasm
  Evidence for the pathway: by sequence model
Step 5 of 9: Imidazole glycerol phosphate synthase subunit HisF, gene hisF (Sbal_2431), UniProt A3D5B1, EC 4.3.2.10
  5-[(5-phospho-1-deoxy-D-ribulos-1-ylimino)methylamino]-1-(5-phospho-beta-D-ribosyl)imidazole-4-carboxamide + L-glutamine = D-erythro-1-(imidazol-4-yl)glycerol 3-phosphate + 5-amino-1-(5-phospho-beta-D-ribosyl)imidazole-4-carboxamide + L-glutamate + H(+) [RHEA:24793]
  Location: Cytoplasm
  Function: IGPS catalyzes the conversion of PRFAR and glutamine to IGP, AICAR and glutamate. The HisF subunit catalyzes the cyclization activity that produces IGP and AICAR from PRFAR using the ammonia provided by the HisH subunit.
  Evidence for the pathway: by sequence model

Pathway: L-histidine biosynthesis (amino-acid biosynthesis) in Shewanella baltica (strain OS155 / ATCC BAA-1091).
